metabolism of disaccharids (BRENDA pathway; reactions matched in BKMS-react)

- maltose alpha-D-glucosyltransferase (EC 5.4.99.16): maltose = alpha,alpha-trehalose
   note: natural substrates
   ids: KEGG R01557,R06218; MetaCyc 5.4.99.16-RXN; BRENDA BR248
- lactase (EC 3.2.1.108) [Homo sapiens LCT]; beta-glucosidase (EC 3.2.1.21) [Homo sapiens GBA3; Escherichia coli K-12 bglX; Arabidopsis thaliana BGLU1, BGLU2, BGLU3, BGLU4, BGLU5, BGLU6, BGLU7, BGLU8, BGLU9, BGLU10, BGLU11, BGLU12]; alpha-galactosidase (EC 3.2.1.22) [Homo sapiens GLA, MYORG; Mus musculus Gla, Myorg; Escherichia coli K-12 melA; Arabidopsis thaliana AGAL1, AGAL2, AGAL3; Bacillus subtilis subsp. subtilis str. 168 melA]; beta-galactosidase (EC 3.2.1.23) [Homo sapiens GLB1, GLB1L, GLB1L2, GLB1L3; Mus musculus Glb1, Glb1l, Glb1l2, Glb1l3; Escherichia coli K-12 ebgA, lacZ; Arabidopsis thaliana BGAL10, BGAL11, BGAL12, BGAL13, BGAL14, BGAL15, BGAL16, BGAL17, BGAL1, BGAL2, BGAL3, BGAL4; Bacillus subtilis subsp. subtilis str. 168 yesZ, ganA]; beta-D-fucosidase (EC 3.2.1.38); glycosylceramidase (EC 3.2.1.62) [Homo sapiens LCT]; 6-phospho-beta-galactosidase (EC 3.2.1.85); Sulfolobus solfataricus beta-glycosidase (EC 3.2.1.B26); Pyrococcus furiosus beta-glycosidase (EC 3.2.1.B28); Sulfolobus shibatae beta-glycosidase (EC 3.2.1.B33); Sulfolobus acidocaldarius beta-glycosidase (EC 3.2.1.B34); phloretin hydrolase (EC 3.7.1.4): lactose + H2O = D-galactose + D-glucose
   note: natural substrates
   ids: KEGG R01100,R01678,R06098,R06114; MetaCyc BETAGALACTOSID-RXN; SABIO-RK 46,9724; BRENDA BR29501,BS140055,BS373672,BS373673,BS452758
- glucoside 3-dehydrogenase (acceptor) (EC 1.1.99.13); pyranose dehydrogenase (acceptor) (EC 1.1.99.29): sucrose + acceptor = 3-dehydro-alpha-D-glucosyl-beta-D-fructofuranoside + reduced acceptor
   note: natural substrates, generic
   ids: KEGG R00808; MetaCyc RXN-22804; BRENDA BR36748
- sucrose 6F-phosphate phosphorylase (EC 2.4.1.329); sucrose phosphorylase (EC 2.4.1.7): sucrose + phosphate = D-fructose + alpha-D-glucose 1-phosphate
   note: natural substrates
   ids: KEGG R00803,R06034; MetaCyc SUCROSE-PHOSPHORYLASE-RXN; SABIO-RK 1148; BRENDA BR47498,BS375309,BS407397
- (1->4)-alpha-D-glucan 1-alpha-D-glucosylmutase (EC 5.4.99.15): 4-[(1->4)-alpha-D-glucosyl]n-1-D-glucose = 1-alpha-D-[(1->4)-alpha-D-glucosyl]n-1-alpha-D-glucopyranoside
   note: natural substrates, generic, polymer
   ids: KEGG R01824,R06243; MetaCyc 5.4.99.15-RXN; BRENDA BR38
- alpha,alpha-trehalose-phosphate synthase (UDP-forming) (EC 2.4.1.15) [Saccharomyces cerevisiae S288C TPS1; Escherichia coli K-12 otsA; Arabidopsis thaliana TPS10, TPS11, TPS1, TPS2, TPS3, TPS4, TPS5, TPS6, TPS7, TPS8, TPS9]: UDP-alpha-D-glucose + D-glucose 6-phosphate = UDP + alpha,alpha-trehalose 6-phosphate
   note: natural substrates
   ids: KEGG R00836,R06043; MetaCyc TREHALOSE6PSYN-RXN; SABIO-RK 1177; BRENDA BR44159
- alpha-galactosidase (EC 3.2.1.22) [Homo sapiens GLA, MYORG; Mus musculus Gla, Myorg; Escherichia coli K-12 melA; Arabidopsis thaliana AGAL1, AGAL2, AGAL3; Bacillus subtilis subsp. subtilis str. 168 melA]; alpha,alpha-trehalase (EC 3.2.1.28) [Homo sapiens TREH; Mus musculus Treh; Saccharomyces cerevisiae S288C ATH1, NTH1, NTH2; Escherichia coli K-12 treA, treF; Arabidopsis thaliana TRE1]: melibiose + H2O = D-galactose + D-glucose
   note: α-galactosidase catalyzes the hydrolysis of terminal, non-reducing α-D-galactose residues in α-D-galactosides, including galactose oligosaccharides, galactomannans and galactolipids. It also hydrolyses α-D-fucosides.; natural substrates
   ids: KEGG R01101,R06091; MetaCyc ALPHAGALACTOSID-RXN; SABIO-RK 1363; BRENDA BS115540,BS371039,BS373800,BS373801
- 6-phospho-beta-galactosidase (EC 3.2.1.85): lactose 6-phosphate + H2O = D-glucose + D-galactose 6-phosphate
   note: natural substrates
   ids: KEGG R03256,R06110; MetaCyc LACTOSE6P-HYDROXY-RXN; BRENDA BS392449
- 4-alpha-D-{(1->4)-alpha-D-glucano}trehalose trehalohydrolase (EC 3.2.1.141): 4'-O-(1,4-alpha-D-glucosyl)n-alpha,alpha'-trehalose + H2O = (1,4-alpha-D-glucosyl)n + alpha,alpha'-trehalose
   note: natural substrates, generic, polymer
   ids: MetaCyc 3.2.1.141-RXN; BRENDA BS393520
- maltose-6'-phosphate glucosidase (EC 3.2.1.122) [Bacillus subtilis subsp. subtilis str. 168 glvA]; beta-fructofuranosidase (EC 3.2.1.26) [Saccharomyces cerevisiae S288C SUC2; Arabidopsis thaliana CINV1, CINV2, CWINV1, CWINV2, CWINV4, CWINV5, BFRUCT3, BFRUCT4, INVA, INVB, INVC, INVD; Bacillus subtilis subsp. subtilis str. 168 sacA]; sucrose 6-phosphate hydrolase (EC 3.2.1.B3): sucrose 6-phosphate + H2O = D-glucose 6-phosphate + D-fructose
   note: natural substrates
   ids: KEGG R03921; SABIO-RK 10703; BRENDA BS361170
- alpha,alpha-trehalose synthase (EC 2.4.1.245): ADP-alpha-D-glucose + D-glucose = ADP + alpha,alpha-1,1-trehalose
   note: natural substrates
   ids: KEGG R08946; BRENDA BS379170
- oligo-1,6-glucosidase (EC 3.2.1.10) [Homo sapiens SI; Mus musculus Sis; Saccharomyces cerevisiae S288C IMA2, IMA5, IMA3, IMA1, IMA4; Bacillus subtilis subsp. subtilis str. 168 malL, ycdG, yugT]; alpha-glucosidase (EC 3.2.1.20) [Homo sapiens GANC, GAA, MGAM; Mus musculus Ganc, Gaa; Saccharomyces cerevisiae S288C MAL12, MAL32; Escherichia coli K-12 malZ]; alpha,alpha-trehalase (EC 3.2.1.28) [Homo sapiens TREH; Mus musculus Treh; Saccharomyces cerevisiae S288C ATH1, NTH1, NTH2; Escherichia coli K-12 treA, treF; Arabidopsis thaliana TRE1]; glucan 1,4-alpha-glucosidase (EC 3.2.1.3) [Homo sapiens MGAM2; Saccharomyces cerevisiae S288C SGA1]: alpha,alpha-trehalose + H2O = beta-D-glucose + alpha-D-glucose
   note: natural substrates
   ids: KEGG R00010,R06103; MetaCyc TREHALA-RXN; SABIO-RK 11797,6476; BRENDA BR15991,BS259712,BS370855,BS370856
- ribokinase (EC 2.7.1.15) [Homo sapiens RBKS; Mus musculus Rbks; Saccharomyces cerevisiae S288C RBK1; Escherichia coli K-12 rbsK; Arabidopsis thaliana RBSK; Bacillus subtilis subsp. subtilis str. 168 ccrZ, rbsK]; glucokinase (EC 2.7.1.2) [Saccharomyces cerevisiae S288C EMI2, GLK1; Escherichia coli K-12 glk; Bacillus subtilis subsp. subtilis str. 168 glcK]; fructokinase (EC 2.7.1.4) [Escherichia coli K-12 mak; Arabidopsis thaliana At2g31390, At1g06030, At1g06020, At3g59480, At4g10260, At1g66430, At5g51830, At1g50390; Bacillus subtilis subsp. subtilis str. 168 gmuE]; hexokinase (EC 2.7.1.1) [Homo sapiens HKDC1, HK1, HK2, HK3, GCK; Mus musculus Hkdc1, Hk1, Hk2, Hk3, Gck; Saccharomyces cerevisiae S288C HXK1, HXK2; Arabidopsis thaliana HXK1, HXK2, HXK3, At3g20040, At1g47840, At4g37840]: ATP + D-fructose = ADP + D-fructose 6-phosphate
   note: natural substrates
   ids: KEGG R00760,R00867,R03920; MetaCyc FRUCTOKINASE-RXN; SABIO-RK 1116,8091; BRENDA BR47777
- alkaline phosphatase (EC 3.1.3.1) [Homo sapiens ALPP, ALPI, ALPG, ALPL; Mus musculus Iap, Alpg, Alpl; Saccharomyces cerevisiae S288C PHO8; Escherichia coli K-12 phoA; Bacillus subtilis subsp. subtilis str. 168 phoB, phoA, phoD]; validoxylamine A 7'-phosphate phosphatase (EC 3.1.3.101); trehalose-phosphatase (EC 3.1.3.12) [Saccharomyces cerevisiae S288C TPS2; Escherichia coli K-12 otsB; Arabidopsis thaliana TPPA, TPPB, TPPC, TPPD, TPPE, TPPF, TPPG, TPPH, TPPI, TPPJ]: alpha,alpha-trehalose 6-phosphate + H2O = alpha,alpha-trehalose + phosphate
   note: natural substrates
   ids: KEGG R02778,R06228; MetaCyc TREHALOSEPHOSPHA-RXN; SABIO-RK 2655; BRENDA BR15936
- alpha,alpha-phosphotrehalase (EC 3.2.1.93) [Escherichia coli K-12 treC; Bacillus subtilis subsp. subtilis str. 168 treA]; maltose-6'-phosphate glucosidase (EC 3.2.1.122) [Bacillus subtilis subsp. subtilis str. 168 glvA]: alpha,alpha-trehalose 6-phosphate + H2O = D-glucose + D-glucose 6-phosphate
   note: natural substrates
   ids: KEGG R00837,R06113; MetaCyc TRE6PHYDRO-RXN; SABIO-RK 1178,9171; BRENDA BR16035
- galactose-6-phosphate isomerase (EC 5.3.1.26): D-Galactose 6-phosphate = D-tagatose 6-phosphate
   note: natural substrates
   ids: KEGG R03240; MetaCyc LACTOSE-6-PHOSPHATE-ISOMERASE-RXN; SABIO-RK 559; BRENDA BR233
- 6-phosphofructokinase (EC 2.7.1.11) [Homo sapiens PFKL, PFKM, PFKP; Mus musculus Pfkl, Pfkm, Pfkp; Saccharomyces cerevisiae S288C PFK1, PFK2; Escherichia coli K-12 pfkA, pfkB; Arabidopsis thaliana PFK1, PFK2, PFK3, PFK4, PFK5, PFK6, PFK7; Bacillus subtilis subsp. subtilis str. 168 pfkA]; tagatose-6-phosphate kinase (EC 2.7.1.144); 1-phosphofructokinase (EC 2.7.1.56) [Escherichia coli K-12 fruK; Bacillus subtilis subsp. subtilis str. 168 fruK]: ATP + D-tagatose 6-phosphate = ADP + D-tagatose 1,6-bisphosphate
   note: natural substrates
   ids: KEGG R03236; MetaCyc TAGAKIN-RXN; SABIO-RK 3059; BRENDA BR47754
- fructose-bisphosphate aldolase (EC 4.1.2.13) [Homo sapiens ALDOA, ALDOB, ALDOC; Mus musculus Aldoa, Aldob, Aldoc; Saccharomyces cerevisiae S288C FBA1; Escherichia coli K-12 fbaB, fbaA; Arabidopsis thaliana FBA4, FBA5, FBA6, FBA7, FBA8, FBA1, FBA2, FBA3; Bacillus subtilis subsp. subtilis str. 168 fbaA]; tagatose-bisphosphate aldolase (EC 4.1.2.40) [Escherichia coli K-12 gatY, kbaY]: D-tagatose 1,6-bisphosphate = glycerone phosphate + D-glyceraldehyde 3-phosphate
   note: natural substrates
   ids: KEGG R01069; MetaCyc TAGAALDOL-RXN; SABIO-RK 1339; BRENDA BR372
Gene names in square brackets are Swiss-Prot proteins with that EC number.